PNN: innate immunity interactions
Curated in InnateDB. Organism: Homo sapiens.

- GRK5 physically associates with PNN (physical association). pull down, epithelial cell, breast adenocarcinoma cell line, PMID 22952844